Heat-responsive proteins involved in signal transduction pathway
Heat-Responsive Photosynthetic and Signaling Pathways in Plants: Insight from Proteomics. Xiaoli Wang, et al. Int J Mol Sci. 2017 Oct;18(10):2191. PMC5666872, F1

Schematic representation of heat-responsive proteins involved in signal transduction pathway. Heat stress results in an inward flux of calcium and activation of G protein by phospholipase C (PLC), annexins and other proteins. Calcium binds the calmodulin (CaM) and calcium-binding protein (CaB), and then activates multiple kinases (e.g., CDPK and MAPK) and transcriptional regulators (e.g., MYB, WRKY and HSF). HSP70 and HSP90 negatively regulate the activity of HSFA1. BRI1-KD and annexin participate in the heat signal transduction through MAPK-activated stress response. Red and green triangles represent heat-increased and heat-decreased abundance of proteins, respectively. White triangle represents heat-increased phosphorylation level. Partly adopted from Mittler et al. [].

Possible Homo sapiens genes, matched automatically to the figure's text: NME1, MAPK1, MAPK3, MAPK11, MAPK12, MAPK13, MAPK14, MAPK8, MAPK9, MAPK10, IL6, CALM1, CALM2, CALM3, KRIT1, CAMKMT, HSPA1A, HSPA4
